Pathway figure: Lipid metabolism in microglia in the inflammatory state
Paper: Metabolic Reprogramming of Microglia in Sepsis-Associated Encephalopathy: Insights from Neuroinflammation. Shenjia Gao, et al. Curr Neuropharmacol. 2023 Jul 10;21(9). PMC10514522, F3
Possible Homo sapiens genes, matched automatically to the figure's text: LDLR, NFKBIL1, CD36, FAS, TREM2, APOE, LRP1

Caption: Lipid metabolism in microglia in the inflammatory state. Microglia recognize and phagocytose myelin debris, oxidized lipids, lipoproteins, ApoE, and other substances through surface scavenger receptors (e.g., CD36 and LRP1) and lipoprotein receptors (e.g., LDLR and VLDLR). CD36 mediates microglial phagocytosis of myelin debris, and its expression level is regulated by NRF2. The synergistic action between CD36 and TLR activates downstream inflammatory signaling of NF-κB and promotes the production of inflammatory mediators (e.g., IL-1β, ROS, and NO). ApoE can bind to LRP1 and TREM2 on the surface of microglia to inhibit microglial activation and reduce neuroinflammation. The lipid components phagocytosed by microglia can be hydrolyzed by PLA2 to release ARA and DHA. ARA and DHA can be oxidized by ROS to produce 4-HNE and 4-HHE, respectively, both of which can activate the NRF2 antioxidant pathway and increase HO-1 expression to exert anti-inflammatory and antioxidant effects
